Synapsin-3 (gene SYN3, UniProt O14994, HMDBP08023, locus 22q12.3); also called Synapsin III

Organism: Homo sapiens
Location: Peripheral membrane protein; Cytoplasmic vesicle; Cytoplasmic side; secretory vesicle; synaptic vesicle membrane
General function: Involved in catalytic activity
Specific function: May be involved in the regulation of neurotransmitter release and synaptogenesis
Domains: Synapsin (PF02078), Synapsin_C (PF02750), Synapsin_N (PF10581)

Associated metabolites:
Calcium

Gene Ontology:
Component: cytoplasmic membrane-bounded vesicle; cytoplasmic vesicle; vesicle; coated vesicle; clathrin-coated vesicle; synaptic vesicle; organelle
Function: binding; atp binding; adenyl ribonucleotide binding; adenyl nucleotide binding; purine nucleoside binding; nucleoside binding; catalytic activity
Process: neurotransmitter secretion; regulation of neurotransmitter levels; regulation of biological quality; biological regulation

References:
PMID 15489334, PMID 10591208, PMID 15461802, PMID 9539796